Target: TP53TG3
Organism: Homo sapiens
Identifier: Q9ULZ0
Protein name: TP53-target gene 3 protein

Regulation collected from pathway and interaction resources:
E2F4 (Transcription factor E2F4) regulates transcription of TP53TG3 [HTRIdb; PMID 17531812]

Intercellular roles and location: intracellular